PLA2G2E: pathway-derived functional interactions
Reactome functional interaction network. Organism: Homo sapiens.

- PLA2G2E is inhibited by (-) [inhibition] PLA2R1.